Pathway figure: ICAT promotes colorectal cancer metastasis via binding to JUP and activating the NF‐KB signaling pathway
Paper: ICAT promotes colorectal cancer metastasis via binding to JUP and activating the NF‐κB signaling pathway. Zihan Wang, et al. J Clin Lab Anal. 2022 Oct;36(10):e24678. PMC9551128, F7

Caption: Working model of the role of ICAT in regulating CRC cells migration and invasion.
